Pathway figure: Gut microbiome–host interactions in colorectal cancer development
Paper: From Crypts to Cancer: A Holistic Perspective on Colorectal Carcinogenesis and Therapeutic Strategies. Ehsan Gharib, et al. Int J Mol Sci. 2024 Sep;25(17). PMC11395697, F7
Candidate Homo sapiens genes, from OCR of the figure and alias matching: TLR2, TLR4, MYD88

Caption: Gut microbiome–host interactions in colorectal cancer development. The gut microbiome plays a crucial role in influencing colorectal cancer (CRC) development and progression. This schematic image illustrates the presence of both potentially pro-carcinogenic pathogens, including Fusobacterium nucleatum (F. nucleatum), Peptostreptococcus, Streptococcus, and Escherichia coli (E. coli), as well as beneficial probiotic species like Lactobacillus, Bifidobacterium, and Bacteroides fragilis (B. fragilis). These microbes interact with the colonic epithelium, influencing the proliferation of CRC cells and the process of tumorigenesis. For instance, B. fragilis and E. coli can promote CRC progression by activating the TLR/NF-κB signaling pathway. B. fragilis secretes polysaccharide A (PSA), which acts as a TLR2-specific agonist. The binding of PSA to TLR2 leads to downstream NF-κB activation, a key transcription factor that promotes CRC cell proliferation, survival, angiogenesis, and metastasis. NF-κB signaling induced by PSA enhances CRC growth and development by increasing pro-inflammatory cytokines like IL-6 and IL-8, leading to chronic inflammation and fostering CRC progression. PSA also stimulates TLR2 expression on colon and CRC cells, creating a positive feedback loop wherein higher TLR2 levels induce greater NF-κB responses to repeated PSA, driving cell proliferation. PSA protects CRC cells from chemotherapy and activates NF-κB survival signaling as well. Meanwhile, B. fragilis lipopolysaccharide (LPS) engages TLR4, stimulating NF-κB -mediated expression of genes for survival, invasion, and angiogenesis in CRC tissues with co-expressed TLR4 and NF-κB. LPS increases cytokines like IL-1β and IL-6 via NF-κB, fueling tumor growth and metastasis. It also induces COX-2 and EMT through NF-κB. E. coli LPS also can bind TLR4, triggering MyD88 recruitment and mitochondrial reactive oxygen species (ROS) generation via NOX1 upregulation in a NF-κB -dependent manner. Elevated mitochondrial ROS activates MAPKs and IKB oxidation, as well as nuclear translocating NF-κB. This underscores the importance of maintaining a balanced gut microbiome to modulate the tumor microenvironment and potentially prevent or manage CRC development. Figure created using BioRender
